Relations of Homo sapiens AGL in HumanCyc, through Pathway Commons
The pairs below are inferred automatically from reactions and complexes. Any citations are for those, not for the pair itself.

AGL catalyses a step that follows the step catalysed by PYGB [PMID 2961257, 3346228]; PYGL [PMID 2961257, 9536091]; PYGM [PMID 2961257, 3466902].
AGL catalyses a step that precedes the step catalysed by ADPGK [PMID 2961257, 9691087, 22219026, 23168256]; B4GALT1 [PMID 2961257, 11947697]; B4GALT2 [PMID 2961257, 9405390]; GCK [PMID 1502186, 1545870, 1570017, 1871135, 2961257, 7150652 and 10 more]; H6PD [PMID 2961257, 19804362]; HK1 [PMID 1637300, 1871135, 2961257, 7150652, 7655856, 8325892 and 8 more]; HK2 [PMID 1871135, 2177945, 2961257, 7150652, 8325892, 8786021 and 7 more]; HK3 [PMID 1871135, 2961257, 7150652, 8325892, 8786021, 9493266 and 6 more]; HKDC1 [PMID 1871135, 2961257, 7150652, 8325892, 8786021, 9493266 and 5 more]; LALBA [PMID 2961257, 11947697]; MGAM [PMID 2961257, 4743896]; PYGB [PMID 2961257, 3346228]; PYGL [PMID 2961257, 9536091]; PYGM [PMID 2961257, 3466902].
AGL controls production of D-glucopyranose [PMID 2961257]; alpha-D-Glcp-(1->4)-alpha-D-Glcp-(1->4)-alpha-D-Glcp-(1->4)-D-Glcp [PMID 2961257]; limit dextrin [PMID 2961257].